MNXR202026: reaction in the MetaNetX namespace

Reaction: L-alanine (MNXM1105732) [side 1] + D-cysteine (MNXM2112) [side 2] = L-alanine (MNXM1105732) [side 2] + D-cysteine (MNXM2112) [side 1]
Mass and charge balanced. Transport between compartments.
Compounds:
- L-alanine (MNXM1105732; chebi:57972), C3H7NO2, charge 0, SMILES C[C@H]([NH3+])C(=O)[O-]
- D-cysteine (MNXM2112; chebi:35236), C3H7NO2S, charge 0, SMILES [NH3+][C@H](CS)C(=O)[O-]

The same reaction in each source database:
- Rhea 74055: D-cysteine(out) + L-alanine(in) = D-cysteine(in) + L-alanine(out)
